One lipid class (a kind of Ganglioside GD1b), from SwissLipids.
SMILES: [C@@]1(O[C@]([C@@H]([C@H](C1)O)NC(C)=O)([C@@H]([C@@H](CO)O)O)[H])(C([O-])=O)O[C@@H]([C@H]([C@@]2(O[C@](O[C@H]3[C@H]([C@H](O[C@H]([C@@H]3O)O[C@@H]4[C@H](O[C@@H](OC[C@@H]([C@@H](/C=C/CCCCCCCCCCCCCCC)O)NC(=O)*)[C@@H]([C@H]4O)O)CO)CO)O[C@H]5[C@@H]([C@H]([C@@H](O)[C@H](O5)CO)O[C@@H]6O[C@@H]([C@@H]([C@@H]([C@H]6O)O)O)CO)NC(C)=O)(C[C@H](O)[C@H]2NC(=O)C)C([O-])=O)[H])O)CO

Name of this entry: Ganglioside GD1b(d20:1(4E)).